Regulon: NikR regulon
Species: Helicobacter mustelae 12198
Database: CollecTF
Regulator gene: D3UIX2

Activated targets (2):
Operon HMU03060 to HMU03050
  - HMU03060: site TATTATTTATAAATTTTTCTTGATA at NC_013949.1:364669-364693, Consensus search, EMSA, Motif-discovery, qRT-PCR [RNA], Western blot (quantitative) expression analysis, PMID 19894125
  - HMU03050

Repressed targets (3):
- HMU03020: site TAATATTGCATCGCAAAAAATATTA at NC_013949.1:359394-359418, Consensus search, Western blot (quantitative) expression analysis, PMID 19894125
Operon HMU13010 to HMU13020
  - HMU13010: site TAATACTTTTTTAAAAAAGTTAATA at NC_013949.1:1415708-1415732, Consensus search, EMSA, Motif-discovery, Site directed mutagenesis, Western blot (quantitative) expression analysis, PMID 19894125
  - HMU13020
